Bmyc (MGI:MGI:88184)
GO-CAM causal activity model. Organism: Mus musculus.

Annotated activities:
- Bmyc has protein binding; input 2810459M11Rik [physical interaction: PMID 11591653]
- Bmyc has protein binding; input Itfg1 [physical interaction: PMID 11591653]
- Bmyc has protein binding; input Lipt2 [physical interaction: PMID 11591653]
Other statements:
- Bmyc (located in spindle) [direct assay: PMID 15509711]